Pathway figure: Emerging Mechanisms of Wnt Secretion and Signaling in Development
Paper: The Emerging Mechanisms of Wnt Secretion and Signaling in Development. Shefali Mehta, et al. Front Cell Dev Biol. 2021;9:714746. PMC8415634, F2
Automatic matches of the figure's words to Homo sapiens gene names (unchecked): 107966124, RAB8A, SNX3
Automatic matches of the figure's words to Mus musculus gene names (unchecked): 107966128, Rab8a, Snx3

Caption: Wnt secretion pathway. Anterograde route of Wnt secretion (black arrows): Newly synthesized Wnt proteins are transferred to the lumen of RER where they are palmitoylated by an acyltransferase (Porcupine). This is followed by the binding of lipid-modified Wnts to their cargo receptor, Evenness interrupted (Evi). The Wnt-Evi complex is then transported from ER to Golgi by Sec22/COP-II vesicles, aided by various members of the P24 family of proteins, Sec12 and Sar1 proteins. Golgi to membrane transport of Wnt protein is mediated by Rab8a and a multi-protein exocyst complex further mediates the apical release of Wnts from the polarized epithelial cells. Wnt proteins can also be internalized and the internalized Wnts are either recycled and secreted apically via Rab4 endosomes (green arrows) or transcytosed (red arrow) to the basolateral side of the producing cell via an E3 ubiquitin ligase (Godzilla). The kinesin motor Klp98A is also involved in apical to basolateral transcytosis of Wnts. Retrograde route of Evi trafficking (Blue arrows): The Wnt-unbound Evi is transported back to the Golgi and RER with the help of retromer complex/SNX3 and COP-I vesicle, respectively. In the absence of the retromer function, Evi is degraded in the lysosomes.
